MAFG (Homo sapiens): relations recorded in Comparative Toxicogenomics Database
This database curates links between chemicals and genes. Its gene-to-gene pairs are inferred by rule, often only because both genes are linked to the same chemical, so the cited papers may not show a direct effect.

MAFG has its expression controlled by BMP4 [PMID 34480604]; EGF [PMID 34480604]; FGF1 [PMID 34480604]; FGF2 [PMID 34480604]; FGF9 [PMID 34480604]; HGF [PMID 34480604]; INHBA [PMID 34480604]; NOG [PMID 27188386]; TP53 [PMID 19946333]; WNT3A [PMID 34480604].
MAFG is affected by (-)-epigallocatechin 3-gallate [PMID 22079256]; 1-chloro-2,4-dinitrobenzene [PMID 20566472]; 2,3,7,8-tetrachlorodibenzodioxine [PMID 26238291, 34747641]; 2-tert-butylhydroquinone [PMID 35724838]; Bandrowski's base [PMID 20566472]; Bardoxolone methyl [PMID 34480604, 35724838]; CGP 52608 [PMID 28238834]; CHIR 99021 [PMID 34480604]; Copper [PMID 20971185, 25167922]; L-ascorbic acid [PMID 34480604]; L-ascorbic acid 2-phosphate [PMID 34480604]; Lactic Acid [PMID 20566472]; N(alpha)-methyl-L-tryptophan [PMID 31054353]; S-(1,2-dichlorovinyl)-L-cysteine [PMID 33725128]; S-Adenosyl-L-methionine [PMID 20146260]; Silver [PMID 26014281]; XAV939 [PMID 34480604]; Zinc deficiency [PMID 18593933]; acrolein [PMID 32699268]; acrylamide [PMID 32763439]; all-trans-retinoic acid [PMID 23724009]; alpha-hexylcinnamaldehyde [PMID 20566472]; alpha-pinene [PMID 32699268]; amiodarone [PMID 19774075, 36586010]; andrographolide [PMID 35724838].
MAFG is affected by aristolochic acid A [PMID 33212167]; arotinoid acid [PMID 34480604]; azoxystrobin [PMID 33512557]; benzene [PMID 33064461]; benzo[a]pyrene [PMID 21569818, 21715664, 22316170, 26238291, 27901495]; benzoic acid [PMID 20566472]; beta-naphthoflavone [PMID 32151702, 32858204]; bisphenol A [PMID 25181051, 29275510, 30903817, 33376534]; bortezomib [PMID 20977926]; butan-1-ol [PMID 29432896]; cadmium dichloride [PMID 11162468, 19010381, 21297351, 25596134, 33453195]; cadmium sulfate [PMID 12064557, 21783983]; cannabidiol [PMID 31518892]; chenodeoxycholic acid [PMID 32152650]; chloroacetaldehyde [PMID 25596134]; cinnamyl alcohol [PMID 20566472]; cisplatin [PMID 33545341]; clodronic acid [PMID 25596134]; cobalt dichloride [PMID 19320972]; copper(II) chloride [PMID 17211630]; copper(II) oxide [PMID 22077320]; copper(II) sulfate [PMID 19549813]; cortisol [PMID 34480604]; cyclosporin A [PMID 20106945, 25562108, 25596134, 27989131, 32152650]; deoxycholic acid [PMID 32152650].
MAFG is affected by dicrotophos [PMID 28302478]; diethyl maleate [PMID 33545341, 34480604]; dioxygen [PMID 25596134]; disodium selenite [PMID 18175754]; disulfiram [PMID 20566472]; dorsomorphin [PMID 27188386]; doxorubicin [PMID 19277126, 29803840]; eugenol [PMID 20566472]; fenofibrate [PMID 25596134]; geraniol [PMID 27683099]; glycochenodeoxycholic acid [PMID 32152650]; glycocholic acid [PMID 32152650]; glycodeoxycholic acid [PMID 32152650]; hexane [PMID 20566472]; hydrogen peroxide [PMID 12414654, 20044591]; hypochlorous acid [PMID 18156441]; ifosfamide [PMID 25596134]; iron dichloride [PMID 35984750]; isoeugenol [PMID 20566472]; lead(0) [PMID 19921347, 37386098]; leflunomide [PMID 28988120]; lithocholic acid [PMID 20146260]; menadione [PMID 12414654, 20044591]; mercury dibromide [PMID 26272509, 27188386]; methyl methanesulfonate [PMID 23649840].
MAFG is affected by methyl salicylate [PMID 20566472]; methylmercury chloride [PMID 20061341, 23179753, 28001369]; methylparaben [PMID 31745603]; nefazodone [PMID 32152650]; nickel sulfate [PMID 20566472]; ochratoxin A [PMID 32905824]; organoselenium compound [PMID 25167922]; ozone [PMID 32699268, 35430440]; p-chloromercuribenzoic acid [PMID 26272509, 27188386]; paraquat [PMID 35182771]; phenobarbital [PMID 19159669]; phenylmercury acetate [PMID 26272509, 27188386]; picoxystrobin [PMID 33512557]; potassium chromate [PMID 22079256]; propan-2-ol [PMID 20566472]; quercetin [PMID 21632981]; reactive oxygen species [PMID 25800948]; rotenone [PMID 33512557, 36586010]; sodium arsenite [PMID 11162468, 12220541, 20886546, 30309986, 36586010]; sodium dodecyl sulfate [PMID 20566472]; sulforaphane [PMID 31838189, 35724838]; sunitinib [PMID 31533062]; tert-butyl hydroperoxide [PMID 12414654, 27509014]; triclosan [PMID 34523531]; tunicamycin [PMID 36586010].
MAFG is affected by urethane [PMID 28818685]; ursodeoxycholic acid [PMID 20146260]; valproic acid [PMID 17292431, 25979313, 28001369, 29154799]; volatile organic compound [PMID 32699268]; zinc dichloride [PMID 11162468].
MAFG is in a complex with HSF1; RORA.